pyruvate fermentation to hexanol (engineered)

Source: MetaCyc pathway diagram

Processes:
1. (S)-3-hydroxybutanoyl-CoA <=> H2O + crotonyl-CoA
   catalysed by: crotonyl-CoA hydratase/(S)-3-hydroxybutyryl-CoA dehydrogenase; enoyl-CoA hydratase; crotonase; Crt (inhibited by crotonyl-CoA); Ech
2. crotonyl-CoA + H+ + NADH => NAD+ + butanoyl-CoA
   catalysed by: mitochondrial trans-2-enoyl-CoA reductase [mitochondrion]
3. pyruvate + coenzyme A + 2 an oxidized ferredoxin [iron-sulfur] cluster <=> CO2 + acetyl-CoA + 2 a reduced ferredoxin [iron-sulfur] cluster + H+
   catalysed by: pyruvate decarboxylase / pyruvate ferredoxin oxidoreductase (PorB, PorG, PorA, PorD); pyruvate:ferredoxin oxidoreductase (β subunit, α subunit) (needs or is activated by a [4Fe-4S] iron-sulfur cluster, thiamine diphosphate) (inhibited by coenzyme A); pyruvate:ferredoxin oxidoreductase (PorA, PorC, PorD, PorB) (needs or is activated by thiamine diphosphate, a [2Fe-2S] iron-sulfur cluster, a [4Fe-4S] iron-sulfur cluster) (inhibited by nitrite); pyruvate:ferredoxin oxidoreductase; pyruvate synthase; pyruvate-ferredoxin oxidoreductase; PfoA (needs or is activated by a [4Fe-4S] iron-sulfur cluster, thiamine diphosphate) (inhibited by acetyl-CoA); PfoA (needs or is activated by thiamine diphosphate) (inhibited by coenzyme A); pyruvate synthase (PorB, PorD, PorA, PorC); Cre11.g473950.t1.1; pyruvate synthase (PorD, PorC, PorA, PorB); OFOR (2-oxoacid:ferredoxin oxidoreductase α subunit, 2-oxoacid:ferredoxin oxidoreductase β subunit); pyruvate:ferredoxin oxidoreductase (PorE, PorA, PorB, PorD, PorG)
4. acetyl-CoA + butanoyl-CoA => 3-oxohexanoyl-CoA + coenzyme A
   catalysed by: BktB
5. H+ + NADH + 3-oxohexanoyl-CoA => (S)-3-hydroxyhexanoyl-CoA + NAD+
   catalysed by: Hbd
6. (S)-3-hydroxyhexanoyl-CoA => H2O + trans-hex-2-enoyl-CoA
   catalysed by: Crt
7. trans-hex-2-enoyl-CoA + H+ + NADH => NAD+ + hexanoyl-CoA
   catalysed by: mitochondrial trans-2-enoyl-CoA reductase [mitochondrion]
8. hexanoyl-CoA + NAD(P)H + H+ => NAD(P)+ + 1-hexanal + coenzyme A
   catalysed by: P0035
9. 1-hexanal + NADH + H+ => NAD+ + 1-hexanol
   catalysed by: P0035
10. (S)-3-hydroxybutanoyl-CoA + NAD+ => H+ + NADH + acetoacetyl-CoA
   catalysed by: MdpX; Hbd; crotonyl-CoA hydratase/(S)-3-hydroxybutyryl-CoA dehydrogenase
11. acetoacetyl-CoA + coenzyme A <=> 2 acetyl-CoA
   catalysed by: PhbA; acetyl-CoA C-acetyltransferase; MvaE (inhibited by coenzyme A); BktB; acetoacetyl-CoA thiolase; acetyl-CoA acetyltransferase; AtoB (inhibited by acetoacetyl-CoA); Erg10; PhaA; cytosolic acetyl-CoA acetyltransferase; mitochondrial acetyl-CoA acetyltransferase (needs or is activated by K+ [mitochondrial matrix], Na+ [mitochondrial matrix]); Thl (inhibited by coenzyme A, butanoyl-CoA, iodoacetamide, 5,5'-dithio-bis-2-nitrobenzoate, ATP)

Identifier: PWY-6863
